Cell wall in an organism that the file does not name
Subsystem of Published model iRS605_fixed, a genome-scale metabolic model of an organism that the file does not name. It holds 1 reaction.
The model file names no subsystems; reactions are grouped by the subsystem or pathway that their identifiers have in BiGG, VMH, KEGG or MetaCyc, so a group may be only a fragment of its pathway.

1. teichuronic acid (n=45), unlinked, GalNAc-GlcA repeated (TEICH45)
   45 UDP-N-acetyl-D-galactosamine + 45 UDP-D-glucuronate <=> 45 H+ + teichuronic acid (GlcA + GalNac, 45 repeating unit) + 45 UDP + 45 UMP  (cytosol)